Automatic matches of the figure's words to Homo sapiens gene names (unchecked): DBP, CRY1, NFIL3, BMAL1, CLOCK, AVP, VIP

Caption: Molecular and anatomical structure of the circadian clock system. Left panel: Molecular mechanisms of the circadian clock mainly consist of three interlocked transcriptional-translational feedback loops. Transcriptional factors activate the transcription of repressor genes via binding to promoter regions containing different combinations of three cis-elements and thereby generating a different phase. These protein products of the repressor genes then enter the nucleus and feed back to repress their own transcription to close the circadian loop. Right panel: Circadian clocks exist in almost all tissues in mammals. The hypothalamic suprachiasmatic nucleus (SCN) in the brain serves as the master clock or the central clock, which is entrained by light through the retinohypothalamic tract pathway. Neuropeptides AVP and VIP maintain the robust cell-autonomous rhythmicity and light entrainment, respectively, in the SCN. The SCN clock synchronizes slave clocks in peripheral tissues through neuronal and humoral pathways throughout the body.
Paper: Circadian Clock-Controlled Checkpoints in the Pathogenesis of Complex Disease. Min-Dian Li, et al. Front Genet. 2021;12:721231. PMC8452875, F1
Pathway figure: Circadian Clock-Controlled Checkpoints in the Pathogenesis of Complex Disease
